Organism: Escherichia coli (strain K12)

Member: Biotin carboxyl carrier protein of acetyl-CoA carboxylase, gene accB (b3255), UniProt P0ABD8
  Function: This protein is a component of the acetyl coenzyme A carboxylase complex; first, biotin carboxylase catalyzes the carboxylation of the carrier protein and then the transcarboxylase transfers the carboxyl group to form malonyl-CoA.
Member: Acyl carrier protein, gene acpP (b1094), UniProt P0A6A8
  Location: Cytoplasm
  Function: Carrier of the growing fatty acid chain in fatty acid biosynthesis.
  Evidence for the pathway: by sequence model
Member: Cyclopropane-fatty-acyl-phospholipid synthase, gene cfa (b1661), UniProt P0A9H7, EC 2.1.1.79
  a 1-acyl-2-(9Z)-enoyl-sn-glycero-3-phospholipid + S-adenosyl-L-methionine = a 1-acyl-2-(9-cyclopronane)-acyl-sn-glycero-3-phospholipid + S-adenosyl-L-homocysteine + H(+) [RHEA:11988] PMID:1445840, PMID:30057024
  Regulation: Inhibited by sinefungin, A9145C and S-adenosyl-L-homocysteine.
  Location: Cytoplasm
  Function: Transfers a methylene group from S-adenosyl-L-methionine to the cis double bond of an unsaturated fatty acid chain resulting in the replacement of the double bond with a methylene bridge.
Member: 3-hydroxydecanoyl-[acyl-carrier-protein] dehydratase, gene fabA (b0954), UniProt P0A6Q3, EC 4.2.1.59, 5.3.3.14
  a (3R)-hydroxyacyl-[ACP] = a (2E)-enoyl-[ACP] + H2O [RHEA:13097] PMID:10629181, PMID:7592873, PMID:8910376
  (3R)-hydroxydecanoyl-[ACP] => (2E)-decenoyl-[ACP] + H2O [RHEA:41860] PMID:8910376
  (2E)-decenoyl-[ACP] => (3Z)-decenoyl-[ACP] [RHEA:23568] PMID:8910376
  (3R)-hydroxybutanoyl-[ACP] => (2E)-butenoyl-[ACP] + H2O [RHEA:41808] PMID:10629181, PMID:7592873, PMID:8910376
  (3R)-hydroxyhexanoyl-[ACP] => (2E)-hexenoyl-[ACP] + H2O [RHEA:41828] PMID:8910376
  (3R)-hydroxyoctanoyl-[ACP] => (2E)-octenoyl-[ACP] + H2O [RHEA:41844] PMID:8910376
  (3R)-hydroxydodecanoyl-[ACP] => (2E)-dodecenoyl-[ACP] + H2O [RHEA:41876] PMID:8910376
  (3R)-hydroxytetradecanoyl-[ACP] => (2E)-tetradecenoyl-[ACP] + H2O [RHEA:41892] PMID:8910376
  (3R)-hydroxyhexadecanoyl-[ACP] => (2E)-hexadecenoyl-[ACP] + H2O [RHEA:41908] PMID:8910376
  (3R)-hydroxy-5-methylhexanoyl-[ACP] => (2E)-5-methylhexenoyl-[ACP] + H2O [RHEA:55128] PMID:10629181
  Regulation: Irreversibly inactivated by 3-decynoyl-N-acetylcysteamine (DNAC) which binds to the active site and forms an adduct (PubMed:21276098).
  Location: Cytoplasm
  Function: Necessary for the introduction of cis unsaturation into fatty acids (PubMed:8910376). Catalyzes the dehydration of (3R)-3-hydroxydecanoyl-ACP to (2E)-decenoyl-ACP and then its isomerization to (3Z)-decenoyl-ACP (PubMed:8910376). Can catalyze the dehydratase reaction for beta-hydroxyacyl-ACPs with saturated chain lengths up to 16:0, being most active on intermediate chain length (PubMed:10629181, PubMed:7592873, PubMed:8910376). Is inactive in the dehydration of long chain unsaturated beta-hydroxyacyl-ACP (PubMed:8910376).
Member: 3-oxoacyl-[acyl-carrier-protein] synthase 1, gene fabB (b2323), UniProt P0A953, EC 2.3.1.41
  a fatty acyl-[ACP] + malonyl-[ACP] + H(+) => a 3-oxoacyl-[ACP] + holo-[ACP] + CO2 [RHEA:22836] PMID:19679654, PMID:22017312, PMID:8910376, PMID:9013860
  (3Z)-decenoyl-[ACP] + malonyl-[ACP] + H(+) => 3-oxo-(5Z)-dodecenoyl-[ACP] + holo-[ACP] + CO2 [RHEA:54940] PMID:19679654
  hexanoyl-[ACP] + malonyl-[ACP] + H(+) => 3-oxooctanoyl-[ACP] + holo-[ACP] + CO2 [RHEA:41836] PMID:9013860
  octanoyl-[ACP] + malonyl-[ACP] + H(+) => 3-oxodecanoyl-[ACP] + holo-[ACP] + CO2 [RHEA:41852] PMID:9013860
  decanoyl-[ACP] + malonyl-[ACP] + H(+) => 3-oxododecanoyl-[ACP] + holo-[ACP] + CO2 [RHEA:41868] PMID:9013860
  dodecanoyl-[ACP] + malonyl-[ACP] + H(+) => 3-oxotetradecanoyl-[ACP] + holo-[ACP] + CO2 [RHEA:41884] PMID:22017312, PMID:9013860
  tetradecanoyl-[ACP] + malonyl-[ACP] + H(+) => 3-oxohexadecanoyl-[ACP] + holo-[ACP] + CO2 [RHEA:41900] PMID:8910376
  (7Z)-tetradecenoyl-[ACP] + malonyl-[ACP] + H(+) => 3-oxo-(9Z)-hexadecenoyl-[ACP] + holo-[ACP] + CO2 [RHEA:54924] PMID:8910376
  Location: Cytoplasm
  Function: Involved in the type II fatty acid elongation cycle. Catalyzes the elongation of a wide range of acyl-ACP by the addition of two carbons from malonyl-ACP to an acyl acceptor (PubMed:19679654, PubMed:22017312, PubMed:8910376, PubMed:9013860). Can also use unsaturated fatty acids (PubMed:19679654, PubMed:3076377, PubMed:8910376). Catalyzes a key reaction in unsaturated fatty acid (UFA) synthesis, the elongation of the cis-3-decenoyl-ACP produced by FabA (PubMed:19679654). Can use acyl chains from C-6 to C-14 (PubMed:19679654, PubMed:22017312, PubMed:8910376, PubMed:9013860). Has an absolute requirement for an ACP substrate as the acyl donor, and no activity is detected when both substrates are based on CoA (PubMed:22017312).
  Evidence for the pathway: curator inference (PMID:19679654, PMID:8910376)
Member: Malonyl CoA-acyl carrier protein transacylase, gene fabD (b1092), UniProt P0AAI9, EC 2.3.1.39
  holo-[ACP] + malonyl-CoA = malonyl-[ACP] + CoA [RHEA:41792] PMID:1314802
  Evidence for the pathway: experimental (PMID:1314802)
Member: 3-oxoacyl-[acyl-carrier-protein] synthase 2, gene fabF (b1095), UniProt P0AAI5, EC 2.3.1.179
  a fatty acyl-[ACP] + malonyl-[ACP] + H(+) => a 3-oxoacyl-[ACP] + holo-[ACP] + CO2 [RHEA:22836] PMID:22017312, PMID:9013860
  (9Z)-hexadecenoyl-[ACP] + malonyl-[ACP] + H(+) => 3-oxo-(11Z)-octadecenoyl-[ACP] + holo-[ACP] + CO2 [RHEA:55040] PMID:9013860, PMID:6988423
  hexanoyl-[ACP] + malonyl-[ACP] + H(+) => 3-oxooctanoyl-[ACP] + holo-[ACP] + CO2 [RHEA:41836] PMID:9013860
  octanoyl-[ACP] + malonyl-[ACP] + H(+) => 3-oxodecanoyl-[ACP] + holo-[ACP] + CO2 [RHEA:41852] PMID:9013860
  decanoyl-[ACP] + malonyl-[ACP] + H(+) => 3-oxododecanoyl-[ACP] + holo-[ACP] + CO2 [RHEA:41868] PMID:9013860
  dodecanoyl-[ACP] + malonyl-[ACP] + H(+) => 3-oxotetradecanoyl-[ACP] + holo-[ACP] + CO2 [RHEA:41884] PMID:22017312, PMID:9013860
  tetradecanoyl-[ACP] + malonyl-[ACP] + H(+) => 3-oxohexadecanoyl-[ACP] + holo-[ACP] + CO2 [RHEA:41900] PMID:9013860
  Function: Involved in the type II fatty acid elongation cycle (PubMed:6988423, PubMed:9013860). Catalyzes the elongation of a wide range of acyl-ACP by the addition of two carbons from malonyl-ACP to an acyl acceptor (PubMed:22017312, PubMed:9013860). Can efficiently catalyze the conversion of palmitoleoyl-ACP (cis-hexadec-9-enoyl-ACP) to cis-vaccenoyl-ACP (cis-octadec-11-enoyl-ACP), an essential step in the thermal regulation of fatty acid composition (PubMed:6988423, PubMed:9013860). Can use acyl chains from C-6 to C-16 (PubMed:22017312, PubMed:9013860). Is able to catalyze the condensation reaction when CoA is the carrier for both substrates (PubMed:22017312).
  Evidence for the pathway: experimental (PMID:6988423)
Member: 3-oxoacyl-[acyl-carrier-protein] reductase FabG, gene fabG (b1093), UniProt P0AEK2, EC 1.1.1.100
  a 3-oxoacyl-[ACP] + NADPH + H(+) => a (3R)-hydroxyacyl-[ACP] + NADP(+) [RHEA:17397] PMID:10629181, PMID:7592873, PMID:8631920, PMID:8910376
  3-oxobutanoyl-[ACP] + NADPH + H(+) => (3R)-hydroxybutanoyl-[ACP] + NADP(+) [RHEA:41804] PMID:10629181, PMID:7592873, PMID:8910376
  3-oxopentanoyl-[ACP] + NADPH + H(+) => (3R)-hydroxypentanoyl-[ACP] + NADP(+) [RHEA:55100] PMID:10629181
  3-oxohexanoyl-[ACP] + NADPH + H(+) => (3R)-hydroxyhexanoyl-[ACP] + NADP(+) [RHEA:41824] PMID:10629181
  3-oxoheptanoyl-[ACP] + NADPH + H(+) => (3R)-hydroxyheptanoyl-[ACP] + NADP(+) [RHEA:55104] PMID:10629181
  3-oxooctanoyl-[ACP] + NADPH + H(+) => (3R)-hydroxyoctanoyl-[ACP] + NADP(+) [RHEA:41840] PMID:10629181
  3-oxononanoyl-[ACP] + NADPH + H(+) => (3R)-hydroxynonanoyl-[ACP] + NADP(+) [RHEA:55108] PMID:10629181
  3-oxodecanoyl-[ACP] + NADPH + H(+) => (3R)-hydroxydecanoyl-[ACP] + NADP(+) [RHEA:41856] PMID:10629181, PMID:8910376
  3-oxohexadecanoyl-[ACP] + NADPH + H(+) => (3R)-hydroxyhexadecanoyl-[ACP] + NADP(+) [RHEA:41904] PMID:8910376
  3-oxo-(9Z)-hexadecenoyl-[ACP] + NADPH + H(+) => (3R)-hydroxy-(9Z)-hexadecenoyl-[ACP] + NADP(+) [RHEA:54928] PMID:8910376
  4-methyl-3-oxopentanoyl-[ACP] + NADPH + H(+) => (3R)-hydroxy-4-methylpentanoyl-[ACP] + NADP(+) [RHEA:55112] PMID:10629181
  5-methyl-3-oxohexanoyl-[ACP] + NADPH + H(+) => (3R)-hydroxy-5-methylhexanoyl-[ACP] + NADP(+) [RHEA:55116] PMID:10629181
  4-methyl-3-oxohexanoyl-[ACP] + NADPH + H(+) => (3R)-hydroxy-4-methylhexanoyl-[ACP] + NADP(+) [RHEA:55120] PMID:10629181
  Regulation: Inhibited by cinnamic acid derivatives.
  Function: Catalyzes the NADPH-dependent reduction of beta-ketoacyl-ACP substrates to beta-hydroxyacyl-ACP products, the first reductive step in the elongation cycle of fatty acid biosynthesis.
  Evidence for the pathway: experimental (PMID:14996818, PMID:7592873)
Member: Beta-ketoacyl-[acyl-carrier-protein] synthase III, gene fabH (b1091), UniProt P0A6R0, EC 2.3.1.180
  malonyl-[ACP] + acetyl-CoA + H(+) => 3-oxobutanoyl-[ACP] + CO2 + CoA [RHEA:12080] PMID:10629181, PMID:7592873, PMID:8631920, PMID:8910376
  propanoyl-CoA + malonyl-[ACP] + H(+) => 3-oxopentanoyl-[ACP] + CO2 + CoA [RHEA:42244] PMID:10629181, PMID:8631920
  Regulation: Negatively regulated by acyl-ACP, possibly by binding to either the free enzyme or the acyl-enzyme intermediate (PubMed:8631920). Inhibited by the SB418011 antibiotic (PubMed:11375394). Not inhibited by cerulenin, and weakly inhibited by thiolactomycin (PubMed:11375394).
  Location: Cytoplasm
  Evidence for the pathway: by sequence model
Member: Enoyl-[acyl-carrier-protein] reductase [NADH] FabI, gene fabI (b1288), UniProt P0AEK4, EC 1.3.1.9
  a (2E)-enoyl-[ACP] + NADH + H(+) => a 2,3-saturated acyl-[ACP] + NAD(+) [RHEA:10240] PMID:10629181, PMID:11007778, PMID:7592873, PMID:8119879, PMID:8910376
  (2E)-butenoyl-[ACP] + NADH + H(+) => butanoyl-[ACP] + NAD(+) [RHEA:54868] PMID:10629181, PMID:11007778, PMID:7592873, PMID:8119879, PMID:8910376
  (2E)-decenoyl-[ACP] + NADH + H(+) => decanoyl-[ACP] + NAD(+) [RHEA:54936] PMID:8910376
  (2E)-hexadecenoyl-[ACP] + NADH + H(+) => hexadecanoyl-[ACP] + NAD(+) [RHEA:54900] PMID:7592873, PMID:8910376
  (2E,9Z)-hexadecadienoyl-[ACP] + NADH + H(+) => (9Z)-hexadecenoyl-[ACP] + NAD(+) [RHEA:54904] PMID:7592873, PMID:8910376
  (2E)-5-methylhexenoyl-[ACP] + NADH + H(+) => 5-methylhexanoyl-[ACP] + NAD(+) [RHEA:55124] PMID:10629181
  Regulation: Inhibited by diazaborines, triclosan (5-chloro-2-2,4-dichlorophenoxyphenol), 1,4-disubstituted imidazoles, 1,4-benzodiazepine derivatives, naphthyridinone derivatives, luteolin and curcumin (PubMed:10398587, PubMed:10493822, PubMed:11514139, PubMed:12109908, PubMed:12699381, PubMed:19959361, PubMed:8119879, PubMed:8953047, PubMed:9707111). The antibiotic diazaborine interferes with the activity by binding to the protein and NAD (PubMed:8119879).
  Function: Catalyzes the reduction of a carbon-carbon double bond in an enoyl moiety that is covalently linked to an acyl carrier protein (ACP). Involved in the elongation cycle of fatty acid which are used in the lipid metabolism and in the biotin biosynthesis.
  Evidence for the pathway: experimental (PMID:7592873)
Member: Probable acyltransferase FabY, gene fabY (b3888), UniProt P0ADQ2, EC 2.3.1.-
  Function: Supports initiation of fatty acid biosynthesis in the absence of FabH.
  Evidence for the pathway: experimental (PMID:31331975)

Pathway: fatty acid biosynthesis (lipid metabolism) in Escherichia coli (strain K12).
